Ortholog: desmuslin
KEGG ortholog K10376
Symbol: DMN

## Functional classification
- KEGG Orthology (KO) > Brite Hierarchies > Protein families: signaling and cellular processes > Cytoskeleton proteins
- Cytoskeleton proteins > Eukaryotic cytoskeleton proteins > Intermediate filaments > Intermediate filaments > Type VI

## Genes in model organisms
- Homo sapiens (human): SYNM
- Mus musculus (house mouse): Synm
- Rattus norvegicus (rat): Synm
- Danio rerio (zebrafish): synm

## References
- Mizuno Y et al. Desmuslin, an intermediate filament protein that interacts with alpha -dystrobrevin and desmin. Proc Natl Acad Sci U S A 98:6156-61 (2001) PMID:11353857
